# SELP
Organism: Homo sapiens
Identifier: P16109
Protein name: P-selectin

Regulation collected from pathway and interaction resources:
1. SELPLG (P-selectin glycoprotein ligand 1) activates SELP [CellChatDB, CellPhoneDB, CellTalkDB, DIP, Fantom5, Guide2Pharma, HINT, HPMR, HPRD, ICELLNET, InnateDB, IntAct, KEGG, Lit-BM-17, Ramilowski2015, SIGNOR, SPIKE, STRING, Wang, connectomeDB2020, iTALK, scConnect; PMID 19118202, 9829984, 12393589, 10713099, 9128259, 9129046, 11081633, 26627825, 17064811, 23994464, 17145710]
2. CD34 (Hematopoietic progenitor cell antigen CD34) acts on SELP [Baccin2019, CellChatDB, CellPhoneDB, CellTalkDB, Fantom5, ICELLNET, STRING, connectomeDB2020, iTALK; PMID 29296932, 18606703]
3. GP1BA (Platelet glycoprotein Ib alpha chain) acts on SELP [Cellinker, HPRD, InnateDB; PMID 19286885, 10499919]
4. CD24 (Signal transducer CD24) activates SELP [CellPhoneDB, CellTalkDB, Fantom5, HPMR, HPRD, ICELLNET, Ramilowski2015, Wang, connectomeDB2020, iTALK; PMID 9129046]
5. GP1BB (Platelet glycoprotein Ib beta chain) acts on SELP [Cellinker; PMID 19286885]
6. GP5 (Platelet glycoprotein V) acts on SELP [Cellinker; PMID 19286885]
7. GP9 (Platelet glycoprotein IX) acts on SELP [Cellinker; PMID 19286885]
8. PODXL2 (Podocalyxin-like protein 2) acts on SELP [CellPhoneDB, ICELLNET; PMID 18606703]
9. SERPING1 (Plasma protease C1 inhibitor) acts on SELP [CellTalkDB, Cellinker, Fantom5, HPRD, ICELLNET, InnateDB, Ramilowski2015, connectomeDB2020, iTALK; PMID 14568956]
10. VCAN (Versican core protein) acts on SELP [CellTalkDB, Cellinker, Fantom5, HPRD, ICELLNET, InnateDB, Ramilowski2015, STRING, connectomeDB2020, iTALK; PMID 10950950]
11. VWF (von Willebrand factor) acts on SELP [CellTalkDB, Fantom5, STRING, iTALK; PMID 16418330]
12. Signalling regulators without a cited paper, each activates SELP: CXCL8, STAT6 [Wang]; NFKB1 [KEGG]
13. Signalling regulators without a cited paper, each inhibits SELP: IL4 [Wang]
14. NFKB1 complex induces transcription of SELP [ExTRI, TRRUST; PMID 15888973, 20498830, 7559449, 9409546]
15. NFKB1+NFKB2 complex induces transcription of SELP [ExTRI, TRRUST; PMID 15888973, 20498830, 7559449, 9409546]
16. NFKB1+REL complex induces transcription of SELP [ExTRI, TRRUST; PMID 15888973, 20498830, 7559449, 9409546]
17. NFKB1+RELA complex induces transcription of SELP [ExTRI, TRRUST; PMID 15888973, 20498830, 7559449, 9409546]
18. NFKB1+RELB complex induces transcription of SELP [ExTRI, TRRUST; PMID 15888973, 20498830, 7559449, 9409546]
19. NFKB2 complex induces transcription of SELP [ExTRI, TRRUST; PMID 15888973, 20498830, 7559449, 9409546]
20. NFKB2+REL complex induces transcription of SELP [ExTRI, TRRUST; PMID 15888973, 20498830, 7559449, 9409546]
21. NFKB2+RELA complex induces transcription of SELP [ExTRI, TRRUST; PMID 15888973, 20498830, 7559449, 9409546]
22. NFKB2+RELB complex induces transcription of SELP [ExTRI, TRRUST; PMID 15888973, 20498830, 7559449, 9409546]
23. REL complex induces transcription of SELP [ExTRI, TRRUST; PMID 15888973, 20498830, 7559449, 9409546]
24. RELA complex induces transcription of SELP [ExTRI, TRRUST; PMID 15888973, 20498830, 7559449, 9409546]
25. RELA+RELB complex induces transcription of SELP [ExTRI, TRRUST; PMID 15888973, 20498830, 7559449, 9409546]
26. RELB complex induces transcription of SELP [ExTRI, TRRUST; PMID 15888973, 20498830, 7559449, 9409546]
27. REL+RELA complex induces transcription of SELP [ExTRI, TRRUST; PMID 15888973, 20498830, 7559449, 9409546]
28. REL+RELB complex induces transcription of SELP [ExTRI, TRRUST; PMID 15888973, 20498830, 7559449, 9409546]
29. NFKB1 (Nuclear factor NF-kappa-B p105 subunit) induces transcription of SELP [ExTRI, KEGG; PMID 7559449, 9488441]
30. EGR1 (Early growth response protein 1) induces transcription of SELP [ExTRI, NTNU.Curated, PAZAR, DoRothEA confidence D; PMID 16585567]
31. FOXF1 (Forkhead box protein F1) induces transcription of SELP [ExTRI, NTNU.Curated; PMID 9486531]
32. FOXP3 (Forkhead box protein P3) regulates transcription of SELP [HTRIdb; PMID 20554955]
33. NFKB2 (Nuclear factor NF-kappa-B p100 subunit) induces transcription of SELP [ExTRI, RegNetwork, TRED, TRRUST, DoRothEA confidence A; PMID 7559449]
34. REL (Proto-oncogene c-Rel) induces transcription of SELP [ExTRI, NTNU.Curated; PMID 7559449]
35. STAT6 (Signal transducer and activator of transcription 6) induces transcription of SELP [ExTRI, TRRUST, DoRothEA confidence D; PMID 10364072]
36. Binding partners, no direction known: NUMB [ELM, LMPID; PMID 19138666]; SELP [HINT, HPRD; PMID 11081633]; SNX17 [BioGRID, HINT, HPRD, InnateDB, Lit-BM-17; PMID 11237770, 23382219]

Intercellular roles and location: adhesion, cell adhesion, cell surface, cell surface ligand, extracellular, intracellular, matrix adhesion, plasma membrane, plasma membrane transmembrane, receptor, transmembrane, transmembrane predicted